Potential effects of the disbalance between mitochondrial electron transport, TCA cycle, and Beta-oxidation on skeletal muscle metabolomics in obesity and type 2 diabetes (scheme)
Deficiency of electron transport chain in human skeletal muscle mitochondria in type 2 diabetes mellitus and obesity. Vladimir B. Ritov, et al. Am J Physiol Endocrinol Metab. 2010 Jan;298(1):E49-E58. PMC2806111, Fig. 4

Potential effects of the disbalance between mitochondrial electron transport, TCA cycle, and β-oxidation on skeletal muscle metabolomics in obesity and type 2 diabetes (scheme). In the state of decreased contractile activity and excessive caloric intake, the suppressed ability of mitochondrial electron transport chain to oxidize NADH accompanied by excessive activity of CS in TCA cycle or HAD in β-oxidation pathway can lead to abnormally high steady-state concentration of intramitochondrial and cytoplasmic NADH. The increased concentration of NADH can impair substrate oxidation of 2 key enzymes that control oxidation of glucose and fatty acids, pyruvate dehydrogenase complex (PDC) and HAD, respectively. Thus the defect in mitochondrial electron transport chain can lead to general slowdown of basal metabolism in skeletal muscle, and perhaps it can result in decreased rate of ATP generation during contractile activity. Inhibition of PDC can divert more pyruvate to oxaloacetate and to citrate that can leak from mitochondria to cytoplasm. Excessive cytoplasmic citrate can be a precursor for acetyl-CoA and acyl-CoAs. Accumulation of array of metabolite byproducts and the products of incomplete oxidation of fatty acids and glucose in skeletal muscle of individuals adopting sedentary lifestyle and overeating could be a major cause of insulin resistance in skeletal muscle.
